Kluyveromyces_marxianus-GEM: Glycosylphosphatidylinositol(GPI)-anchor biosynthesis
Organism: Kluyveromyces marxianus
16 reactions and 13 genes.

1. 1-phosphatidyl-1D-myo-inositol[c]+G10610[c]<=>G00143[c]+G10619[c] (r_0909), EC 2.4.1.198
   1-phosphatidyl-1D-myo-inositol + G10610 ⇌ G00143 + G10619  (cytoplasm)
   Genes: GPI1 [KLMA_60067]
   KEGG R05916

2. G00143[c]+H2O[c]=>acetate[c]+G00144[c] (r_0912), EC 3.5.1.89
   G00143 + H2O → acetate + G00144  (cytoplasm)
   Genes: GPI12 [KLMA_80045]
   KEGG R05917

3. G00144[c]+palmitoyl-CoA[c]=>6-(alpha-D-glucosaminyl)-O-acyl-1-phosphatidyl-1D-myo-inositol[c]+coenzyme A[c] (r_0916), EC 2.3.-.-
   G00144 + palmitoyl-CoA → 6-(alpha-D-glucosaminyl)-O-acyl-1-phosphatidyl-1D-myo-inositol + CoA  (cytoplasm)
   Genes: GWT1 [KLMA_30164]
   KEGG R05918

4. 6-(alpha-D-glucosaminyl)-O-acyl-1-phosphatidyl-1D-myo-inositol[c]+G10617[c]=>6-O-[alpha-D-mannosyl-(1->4)-alpha-D-glucosaminyl]-O-acyl-1-phosphatidyl-1D-myo-inositol[c]+G10622[c] (r_0921)
   6-(alpha-D-glucosaminyl)-O-acyl-1-phosphatidyl-1D-myo-inositol + G10617 → 6-O-[alpha-D-mannosyl-(1->4)-alpha-D-glucosaminyl]-O-acyl-1-phosphatidyl-1D-myo-inositol + G10622  (cytoplasm)
   Genes: GPI14 [KLMA_20687] or PBN1 [KLMA_10032]
   KEGG R05919

5. 6-O-{alpha-D-mannosyl-(1->2)-alpha-D-mannosyl-(1->6)-2-O-[(2-aminoethyl)phosphoryl]-alpha-D-mannosyl-(1->4)-alpha-D-glucosaminyl}-O-acyl-1-phosphatidyl-1D-myo-inositol[c]+phosphatidylethanolamine[c]=>6-[6-(2-aminoethylphosphoryl)-alpha-mannosyl-(1->6)-2-(2-aminoethylphosphoryl)-alpha-mannosyl-(1->6)-alpha-2-(2-aminoethylphosphoryl)mannosyl-(1->4)-alpha-glucosaminyl]-O-acyl-1-phosphatidyl-1D-myo-inositol[c]+diglyceride[c] (r_0913)
   6-O-{alpha-D-mannosyl-(1->2)-alpha-D-mannosyl-(1->6)-2-O-[(2-aminoethyl)phosphoryl]-alpha-D-mannosyl-(1->4)-alpha-D-glucosaminyl}-O-acyl-1-phosphatidyl-1D-myo-inositol + phosphatidylethanolamine → 6-[6-(2-aminoethylphosphoryl)-alpha-mannosyl-(1->6)-2-(2-aminoethylphosphoryl)-alpha-mannosyl-(1->6)-alpha-2-(2-aminoethylphosphoryl)mannosyl-(1->4)-alpha-glucosaminyl]-O-acyl-1-phosphatidyl-1D-myo-inositol + diglyceride  (cytoplasm)
   Genes: GPI13 [KLMA_30302]
   KEGG R08107

6. G00141[m]+phosphatidylethanolamine[m]=>diglyceride[m]+G00151[m] (r_0917), EC 2.7.-.-
   G00141 + phosphatidylethanolamine → diglyceride + G00151  (mitochondrion)
   Genes: LAS21 [KLMA_50071]
   KEGG R05924

7. G00141[r]+phosphatidylethanolamine[r]=>diglyceride[r]+G00151[r] (r_0918), EC 2.7.-.-
   G00141 + phosphatidylethanolamine → diglyceride + G00151  (endoplasmic Reticulum)
   Genes: LAS21 [KLMA_50071]
   KEGG R05924

8. 6-O-[alpha-D-mannosyl-(1->4)-alpha-D-glucosaminyl]-O-acyl-1-phosphatidyl-1D-myo-inositol[m]+phosphatidylethanolamine[m]=>6-O-{2-O-[(2-aminoethyl)phosphoryl]-alpha-D-mannosyl-(1->4)-alpha-D-glucosaminyl}-O-acyl-1-phosphatidyl-1D-myo-inositol[m]+diglyceride[m] (r_0919), EC 2.7.-.-
   6-O-[alpha-D-mannosyl-(1->4)-alpha-D-glucosaminyl]-O-acyl-1-phosphatidyl-1D-myo-inositol + phosphatidylethanolamine → 6-O-{2-O-[(2-aminoethyl)phosphoryl]-alpha-D-mannosyl-(1->4)-alpha-D-glucosaminyl}-O-acyl-1-phosphatidyl-1D-myo-inositol + diglyceride  (mitochondrion)
   Genes: MCD4 [KLMA_50250]
   KEGG R05920

9. 6-O-{2-O-[(2-aminoethyl)phosphoryl]-alpha-D-mannosyl-(1->4)-alpha-D-glucosaminyl}-O-acyl-1-phosphatidyl-1D-myo-inositol[m]+G10617[m]=>6-O-{alpha-D-mannosyl-(1->6)-2-O-[(2-aminoethyl)phosphoryl]-alpha-D-mannosyl-(1->4)-alpha-D-glucosaminyl}-O-acyl-1-phosphatidyl-1D-myo-inositol[m]+G10622[m] (r_0914), EC 2.4.1.-
   6-O-{2-O-[(2-aminoethyl)phosphoryl]-alpha-D-mannosyl-(1->4)-alpha-D-glucosaminyl}-O-acyl-1-phosphatidyl-1D-myo-inositol + G10617 → 6-O-{alpha-D-mannosyl-(1->6)-2-O-[(2-aminoethyl)phosphoryl]-alpha-D-mannosyl-(1->4)-alpha-D-glucosaminyl}-O-acyl-1-phosphatidyl-1D-myo-inositol + G10622  (mitochondrion)
   Genes: GPI18 [KLMA_60113]
   KEGG R05921

10. 6-O-{alpha-D-mannosyl-(1->6)-2-O-[(2-aminoethyl)phosphoryl]-alpha-D-mannosyl-(1->4)-alpha-D-glucosaminyl}-O-acyl-1-phosphatidyl-1D-myo-inositol[m]+G10617[m]=>6-O-{alpha-D-mannosyl-(1->2)-alpha-D-mannosyl-(1->6)-2-O-[(2-aminoethyl)phosphoryl]-alpha-D-mannosyl-(1->4)-alpha-D-glucosaminyl}-O-acyl-1-phosphatidyl-1D-myo-inositol[m]+G10622[m] (r_0910), EC 2.4.1.-
   6-O-{alpha-D-mannosyl-(1->6)-2-O-[(2-aminoethyl)phosphoryl]-alpha-D-mannosyl-(1->4)-alpha-D-glucosaminyl}-O-acyl-1-phosphatidyl-1D-myo-inositol + G10617 → 6-O-{alpha-D-mannosyl-(1->2)-alpha-D-mannosyl-(1->6)-2-O-[(2-aminoethyl)phosphoryl]-alpha-D-mannosyl-(1->4)-alpha-D-glucosaminyl}-O-acyl-1-phosphatidyl-1D-myo-inositol + G10622  (mitochondrion)
   Genes: GPI10 [KLMA_60009]
   KEGG R05922

11. 6-O-{alpha-D-mannosyl-(1->2)-alpha-D-mannosyl-(1->6)-2-O-[(2-aminoethyl)phosphoryl]-alpha-D-mannosyl-(1->4)-alpha-D-glucosaminyl}-O-acyl-1-phosphatidyl-1D-myo-inositol[m]+G10617[m]=>G00140[m]+G10622[m] (r_0922)
   6-O-{alpha-D-mannosyl-(1->2)-alpha-D-mannosyl-(1->6)-2-O-[(2-aminoethyl)phosphoryl]-alpha-D-mannosyl-(1->4)-alpha-D-glucosaminyl}-O-acyl-1-phosphatidyl-1D-myo-inositol + G10617 → G00140 + G10622  (mitochondrion)
   Genes: SMP3 [KLMA_10289]
   KEGG R07129

12. 6-O-[alpha-D-mannosyl-(1->4)-alpha-D-glucosaminyl]-O-acyl-1-phosphatidyl-1D-myo-inositol[r]+phosphatidylethanolamine[r]=>6-O-{2-O-[(2-aminoethyl)phosphoryl]-alpha-D-mannosyl-(1->4)-alpha-D-glucosaminyl}-O-acyl-1-phosphatidyl-1D-myo-inositol[r]+diglyceride[r] (r_0920), EC 2.7.-.-
   6-O-[alpha-D-mannosyl-(1->4)-alpha-D-glucosaminyl]-O-acyl-1-phosphatidyl-1D-myo-inositol + phosphatidylethanolamine → 6-O-{2-O-[(2-aminoethyl)phosphoryl]-alpha-D-mannosyl-(1->4)-alpha-D-glucosaminyl}-O-acyl-1-phosphatidyl-1D-myo-inositol + diglyceride  (endoplasmic Reticulum)
   Genes: MCD4 [KLMA_50250]
   KEGG R05920

13. 6-O-{2-O-[(2-aminoethyl)phosphoryl]-alpha-D-mannosyl-(1->4)-alpha-D-glucosaminyl}-O-acyl-1-phosphatidyl-1D-myo-inositol[r]+G10617[r]=>6-O-{alpha-D-mannosyl-(1->6)-2-O-[(2-aminoethyl)phosphoryl]-alpha-D-mannosyl-(1->4)-alpha-D-glucosaminyl}-O-acyl-1-phosphatidyl-1D-myo-inositol[r]+G10622[r] (r_0915), EC 2.4.1.-
   6-O-{2-O-[(2-aminoethyl)phosphoryl]-alpha-D-mannosyl-(1->4)-alpha-D-glucosaminyl}-O-acyl-1-phosphatidyl-1D-myo-inositol + G10617 → 6-O-{alpha-D-mannosyl-(1->6)-2-O-[(2-aminoethyl)phosphoryl]-alpha-D-mannosyl-(1->4)-alpha-D-glucosaminyl}-O-acyl-1-phosphatidyl-1D-myo-inositol + G10622  (endoplasmic Reticulum)
   Genes: GPI18 [KLMA_60113]
   KEGG R05921

14. 6-O-{alpha-D-mannosyl-(1->6)-2-O-[(2-aminoethyl)phosphoryl]-alpha-D-mannosyl-(1->4)-alpha-D-glucosaminyl}-O-acyl-1-phosphatidyl-1D-myo-inositol[r]+G10617[r]=>6-O-{alpha-D-mannosyl-(1->2)-alpha-D-mannosyl-(1->6)-2-O-[(2-aminoethyl)phosphoryl]-alpha-D-mannosyl-(1->4)-alpha-D-glucosaminyl}-O-acyl-1-phosphatidyl-1D-myo-inositol[r]+G10622[r] (r_0911), EC 2.4.1.-
   6-O-{alpha-D-mannosyl-(1->6)-2-O-[(2-aminoethyl)phosphoryl]-alpha-D-mannosyl-(1->4)-alpha-D-glucosaminyl}-O-acyl-1-phosphatidyl-1D-myo-inositol + G10617 → 6-O-{alpha-D-mannosyl-(1->2)-alpha-D-mannosyl-(1->6)-2-O-[(2-aminoethyl)phosphoryl]-alpha-D-mannosyl-(1->4)-alpha-D-glucosaminyl}-O-acyl-1-phosphatidyl-1D-myo-inositol + G10622  (endoplasmic Reticulum)
   Genes: GPI10 [KLMA_60009]
   KEGG R05922

15. 6-O-{alpha-D-mannosyl-(1->2)-alpha-D-mannosyl-(1->6)-2-O-[(2-aminoethyl)phosphoryl]-alpha-D-mannosyl-(1->4)-alpha-D-glucosaminyl}-O-acyl-1-phosphatidyl-1D-myo-inositol[r]+G10617[r]=>G00140[r]+G10622[r] (r_0923)
   6-O-{alpha-D-mannosyl-(1->2)-alpha-D-mannosyl-(1->6)-2-O-[(2-aminoethyl)phosphoryl]-alpha-D-mannosyl-(1->4)-alpha-D-glucosaminyl}-O-acyl-1-phosphatidyl-1D-myo-inositol + G10617 → G00140 + G10622  (endoplasmic Reticulum)
   Genes: SMP3 [KLMA_10289]
   KEGG R07129

16. 1-phosphatidyl-1D-myo-inositol[r]+G10610[r]<=>G00143[r]+G10619[r] (r_0924), EC 2.4.1.198
   1-phosphatidyl-1D-myo-inositol + G10610 ⇌ G00143 + G10619  (endoplasmic Reticulum)
   Genes: GPI2 [KLMA_10762] or SPT14 [KLMA_30461]
   KEGG R05916